myristyl alcohol
Rattus norvegicus, Comparative Toxicogenomics Database, MeSH C020940

Effects on cell and tissue processes:
- [acetosulfame affects lipid metabolic process] which results in decreased abundance of myristyl alcohol, in Feces (PMID 35588986)
